Automatic matches of the figure's words to Homo sapiens gene names (unchecked): TXNIP, FOXA2, IAPP

Caption: Schematic representation of the proposed novel TXNIP/miR-124a/FOXA2/IAPP signaling pathway.
Paper: Thioredoxin-interacting Protein Promotes Islet Amyloid Polypeptide Expression through miR-124a and FoxA2. Gu Jing, et al. J Biol Chem. 2014 Apr 25;289(17):11807-11815. PMC4002088, F7
Pathway figure: Schematic representation of the proposed novel TXNIP/miR-124a/FOXA2/IAPP signaling pathway
